Intestinal SIRT1 is an important regulator of systemic bile acid homeostasis
Intestine-specific Deletion of Sirt1 in Mice Impairs DCoH2–HNF1α–FXR Signaling and Alters Systemic Bile Acid Homeostasis. Nevzat Kazgan, et al. Gastroenterology. ;146(4):1006-1016. PMC4142427, Figure 7

Intestinal SIRT1 is an important regulator of systemic bile acid homeostasis. (A) Deletion of intestinal SIRT1 or hepatic SIRT1 has distinct impacts on systemic bile acid homeostasis. Left, deletion of intestinal SIRT1 impairs the transcriptional activity of HNF1α, leading to a decreased FXR signaling pathway and thereby reduced bile acid absorption in the distal ileum and increased elimination of bile acid from feces. The blunted ileal bile acid absorption further feedback increases hepatic bile acid synthesis, leading to decreased liver damage under lithogenic condition. Right, deletion of hepatic SIRT1 decreases the HNF1α/FXR signaling pathways and reduces active biliary excretion of bile acids. Hepatic deletion of SIRT1 also impairs hepatic bile acid synthesis, probably through the LXR signaling pathway, further reducing biliary bile acid contents. The reduced storage of bile acids in gallbladder leads to hypersaturation of biliary cholesterol and formation of cholesterol gallstones. Please note that red arrows designate decreased activities whereas green arrows designate increased activities. (B) Intestinal SIRT1 regulates ileal bile acid absorption and systemic bile acid metabolism through the DCoH2/HNF1α/FXR signaling pathways. Our data suggests that deletion of SIRT1 leads to hyperacetylation of DCoH2, which in turn results in decreased dimerization and DNA binding of HNF1α as well as reduced the transcription levels of HNF1α downstream genes such as FXR and Asbt.
